imoxin
Mus musculus, Comparative Toxicogenomics Database, MeSH C587358

Interactions in context:
- imoxin affects the reaction [LEP protein affects the reaction [INS1 protein affects the phosphorylation of AKT1 protein]] (PMID 24150608)
- [imoxin co-treated with lipopolysaccharide, Escherichia coli O111 B4] results in increased phosphorylation of AKT1 protein (PMID 30548229)
- imoxin inhibits the reaction [Thapsigargin results in increased phosphorylation of EIF2AK2 protein] (PMID 24150608)
- imoxin results in decreased expression of and results in decreased phosphorylation of EIF2AK2 protein (PMID 24150608)
- imoxin affects the reaction [LEP protein affects the reaction [INS1 protein affects the phosphorylation of ERN2 protein]] (PMID 24150608)
- imoxin inhibits the reaction [lipopolysaccharide, Escherichia coli O111 B4 results in increased expression of and results in decreased phosphorylation of FOXO1 protein] (PMID 30548229)
- imoxin affects the reaction [LEP protein affects the activity of GPT protein] (PMID 24150608)
- [imoxin co-treated with lipopolysaccharide, Escherichia coli O111 B4] results in decreased cleavage of IL1B protein (PMID 30548229)
- imoxin inhibits the reaction [lipopolysaccharide, Escherichia coli O111 B4 results in increased expression of IL1B mRNA] (PMID 30548229)
- imoxin affects the reaction [LEP protein affects the expression of IL6 mRNA] (PMID 24150608)
- [imoxin co-treated with lipopolysaccharide, Escherichia coli O111 B4] results in decreased expression of IL6 mRNA (PMID 30548229)
- imoxin inhibits the reaction [TNF protein results in increased phosphorylation of IRS1 protein] (PMID 24150608)
- imoxin affects the reaction [LEP protein affects the expression of TNF mRNA] (PMID 24150608)
- imoxin inhibits the reaction [Thapsigargin results in increased phosphorylation of MAPK8 protein] (PMID 24150608)
- imoxin inhibits the reaction [lipopolysaccharide, Escherichia coli O111 B4 results in increased expression of NLRP3 protein] (PMID 30548229)
- imoxin inhibits the reaction [lipopolysaccharide, Escherichia coli O111 B4 results in increased expression of TNF mRNA] (PMID 30548229)
- [imoxin co-treated with lipopolysaccharide, Escherichia coli O111 B4] results in decreased expression of TRIM63 protein (PMID 30548229)
- imoxin inhibits the reaction [lipopolysaccharide, Escherichia coli O111 B4 results in increased expression of TRIM63 mRNA] (PMID 30548229)

Effects on cell and tissue processes:
- imoxin affects the reaction [LEP protein affects L-aspartate:2-oxoglutarate aminotransferase activity], in Serum (PMID 24150608)
